FAM83A: innate immunity interactions
Curated in InnateDB. Organism: Homo sapiens.

- TRIM23 interacts with FAM83A (physical association). two hybrid, PMID 25416956